Pathway: peptidoglycan recycling
Organism: Staphylococcus aureus (strain Mu50 / ATCC 700699)

Class: Cell wall biogenesis

Member: PTS system MurNAc-GlcNAc-specific EIIBC component, gene SAV0192, UniProt Q99X29, EC 2.7.1.-
  N-acetyl-beta-D-muramate-(1->4)-N-acetyl-D-glucosamine(out) + N(pros)-phospho-L-histidyl-[protein] => 6-phospho-N-acetyl-beta-D-muramate-(1->4)-N-acetyl-D-glucosamine(in) + L-histidyl-[protein] [RHEA:66784]
  Location: Cell membrane; Multi-pass membrane protein
  Function: The phosphoenolpyruvate-dependent sugar phosphotransferase system (sugar PTS), a major carbohydrate active transport system, catalyzes the phosphorylation of incoming sugar substrates concomitantly with their translocation across the cell membrane. This system is involved in the uptake and phosphorylation of MurNAc-GlcNAc, the principle peptidoglycan turnover product of S.aureus, yielding cytoplasmic MurNAc 6P-GlcNAc.
  Evidence for the pathway: by similarity
